MNXR185371: reaction in the MetaNetX namespace

Reaction: glutathione + Methylated-methyl-acceptors = a demethylated methyl acceptor
Not balanced or not checked.
Compounds:
- glutathione (MNXM490899; chebi:57925), C10H16N3O6S, charge -1, SMILES [NH3+][C@@H](CCC(=O)N[C@@H](CS)C(=O)NCC(=O)[O-])C(=O)[O-]
- Methylated-methyl-acceptors (MNXM730257; seedM:cpd27518), CH3*, charge 0, SMILES [*]C([H])([H])[H]
- a demethylated methyl acceptor (MNXM96057; metacycM:Demethylated-methyl-acceptors), H4*, charge 0, SMILES [H][*]([H])([H])[H]

The same reaction in each source database:
- ModelSEED rxn43791: GSH + Methylated-methyl-acceptors = Demethylated-methyl-acceptors
